Ortholog: N-hydroxyputrescine acetyltransferase
KEGG ortholog K27489
Symbol: fbsK
EC: 2.3.1.316
